One subsystem of Published model iMA945, a genome-scale metabolic model of an organism that the file does not name: 214 reactions.
The model file names no subsystems; reactions are grouped by the subsystem or pathway that their identifiers have in BiGG, VMH, KEGG or MetaCyc, so a group may be only a fragment of its pathway.

- alpp + pe160 → 2agpe160 + lpp in the periplasm. apolipoprotein N-acyltransferase (phosphatidylethanolamine, periplasmUnassigned, no gene assigned.
- g3pc + h2o → chol + glyc3p + h in the cytoplasm. Glycerophosphodiester phosphodiesterase (Glycerophosphocholine) (EC 3.1.4.2, 3.1.4.46), no gene assigned.
- ddcaACP + glyc3p → 1ddecg3p + ACP in the cytoplasm. glycerol-3-phosphate acyltransferase (C12:0) (EC 2.3.1.15), no gene assigned.
- 1ddecg3p + ddcaACP → ACP + pa120 in the cytoplasm. 1-tetradecanoyl-sn-glycerol 3-phosphate O-acyltransferase (n-C12:0) (EC 2.3.1.51), no gene assigned.
- ctp + h + pa120 → cdpdddecg + ppi in the cytoplasm. CDP-diacylglycerol synthetase (n-C12:0) (EC 2.7.7.41), no gene assigned.
- cdpdddecg + h2o → cmp + 2 h + pa120 in the cytoplasm. CDP-Diacylglycerol pyrophostatase (n-C12:0) (EC 3.6.1.26), no gene assigned.
- h2o + pa120 → 12dgr120 + pi in the cytoplasm. Phosphatidate phosphatase (n-C12:0), no gene assigned.
- cdpdddecg + glyc3p → cmp + h + pgp120 in the cytoplasm. Phosphatidylglycerol synthase (n-C12:0) (EC 2.7.8.5), no gene assigned.
- h2o + pgp120 → pg120 + pi in the cytoplasm. phosphatidylglycerol phosphate phosphatase (n-C14:0) (EC 3.1.3.27), no gene assigned.
- 2agpe120 + pg120 → apg120 + g3pe in the cytoplasm. Lysophospholipase L2 (acyltransferase, 2-acyl-glycerophosphoethanolamine, n-C12:0), no gene assigned.
- g3pe + h2o → etha + glyc3p + h in the cytoplasm. Glycerophosphodiester phosphodiesterase (Glycerophosphoethanolamine) (EC 3.1.4.2, 3.1.4.46), no gene assigned.
- glyc3p + myrsACP → 1tdecg3p + ACP in the cytoplasm. glycerol-3-phosphate acyltransferase (C14:0) (EC 2.3.1.15), no gene assigned.
- 1tdecg3p + myrsACP → ACP + pa140 in the cytoplasm. 1-tetradecanoyl-sn-glycerol 3-phosphate O-acyltransferase (n-C14:0) (EC 2.3.1.51), no gene assigned.
- ctp + h + pa140 → cdpdtdecg + ppi in the cytoplasm. CDP-diacylglycerol synthetase (n-C14:0) (EC 2.7.7.41), no gene assigned.
- cdpdtdecg + h2o → cmp + 2 h + pa140 in the cytoplasm. CDP-Diacylglycerol pyrophostatase (n-C14:0) (EC 3.6.1.26), no gene assigned.
- h2o + pa140 → 12dgr140 + pi in the cytoplasm. Phosphatidate phosphatase (n-C14:0), no gene assigned.
- cdpdtdecg + glyc3p → cmp + h + pgp140 in the cytoplasm. Phosphatidylglycerol synthase (n-C14:0), no gene assigned.
- h2o + pgp140 → pg140 + pi in the cytoplasm. phosphatidylglycerol phosphate phosphatase (n-C14:0), no gene assigned.
- 2agpe140 + pg140 → apg140 + g3pe in the cytoplasm. Lysophospholipase L2 (acyltransferase, 2-acyl-glycerophosphoethanolamine, n-C14:0), no gene assigned.
- 2agpg140 + pg140 → apg140 + g3pg in the cytoplasm. Lysophospholipase L2 (acyltransferase, 2-acyl-glycerophosphoglycerol, n-C14:0), no gene assigned.
- g3pg + h2o → glyc3p + glyc + h in the cytoplasm. Glycerophosphodiester phosphodiesterase (Glycerophosphoglycerol) (EC 3.1.4.46), no gene assigned.
- glyc3p + tdeACP → 1tdec7eg3p + ACP in the cytoplasm. glycerol-3-phosphate acyltransferase (C14:1) (EC 2.3.1.15), no gene assigned.
- 1tdec7eg3p + tdeACP → ACP + pa141 in the cytoplasm. 1-tetradec-7-enoyl-sn-glycerol 3-phosphate O-acyltransferase (n-C14:1Glycerophospholipid Metabolism (EC 2.3.1.51), no gene assigned.
- ctp + h + pa141 → cdpdtdec7eg + ppi in the cytoplasm. CDP-diacylglycerol synthetase (n-C14:1) (EC 2.7.7.41), no gene assigned.
- cdpdtdec7eg + h2o → cmp + 2 h + pa141 in the cytoplasm. CDP-Diacylglycerol pyrophostatase (n-C14:1) (EC 3.6.1.26), no gene assigned.
- h2o + pa141 → 12dgr141 + pi in the cytoplasm. Phosphatidate phosphatase (n-C14:1), no gene assigned.
- cdpdtdec7eg + glyc3p → cmp + h + pgp141 in the cytoplasm. Phosphatidylglycerol synthase (n-C14:1), no gene assigned.
- h2o + pgp141 → pg141 + pi in the cytoplasm. phosphatidylglycerol phosphate phosphatase (n-C14:1), no gene assigned.
- 2agpe141 + pg141 → apg141 + g3pe in the cytoplasm. Lysophospholipase L2 (acyltransferase, 2-acyl-glycerophosphoethanolamine, n-C14:1), no gene assigned.
- 2agpg141 + pg141 → apg141 + g3pg in the cytoplasm. Lysophospholipase L2 (acyltransferase, 2-acyl-glycerophosphoglycerol, n-C14:1), no gene assigned.
- cdpdtdec7eg + ser-L → cmp + h + ps141 in the cytoplasm. Phosphatidylserine syntase (n-C14:1), no gene assigned.
- glyc3p + palmACP → 1hdecg3p + ACP in the cytoplasm. glycerol-3-phosphate acyltransferase (C16:0) (EC 2.3.1.15), no gene assigned.
- 1hdecg3p + palmACP → ACP + pa160 in the cytoplasm. 1-hexadecanoyl-sn-glycerol 3-phosphate O-acyltransferase (n-C16:0) (EC 2.3.1.51), no gene assigned.
- ctp + h + pa160 → cdpdhdecg + ppi in the cytoplasm. CDP-diacylglycerol synthetase (n-C16:0) (EC 2.7.7.41), no gene assigned.
- cdpdhdecg + h2o → cmp + 2 h + pa160 in the cytoplasm. CDP-Diacylglycerol pyrophostatase (n-C16:0) (EC 3.6.1.26), no gene assigned.
- h2o + pa160 → 12dgr160 + pi in the cytoplasm. Phosphatidate phosphatase (n-C16:0) (EC 3.1.3.4), no gene assigned.
- cdpdhdecg + glyc3p → cmp + h + pgp160 in the cytoplasm. Phosphatidylglycerol synthase (n-C16:0) (EC 2.7.8.5), no gene assigned.
- h2o + pgp160 → pg160 + pi in the cytoplasm. phosphatidylglycerol phosphate phosphatase (n-C16:0) (EC 3.1.3.27), no gene assigned.
- 2agpe160 + pg160 → apg160 + g3pe in the cytoplasm. Lysophospholipase L2 (acyltransferase, 2-acyl-glycerophosphoethanolamine, n-C16:0), no gene assigned.
- 2agpg160 + pg160 → apg160 + g3pg in the cytoplasm. Lysophospholipase L2 (acyltransferase, 2-acyl-glycerophosphoglycerol, n-C16:0), no gene assigned.
- cdpdhdecg + ser-L → cmp + h + ps160 in the cytoplasm. Phosphatidylserine syntase (n-C16:0) (EC 2.7.8.8), no gene assigned.
- h + ps160 → co2 + pe160 in the cytoplasm. Phosphatidylserine decarboxylase (n-C16:0) (EC 4.1.1.65), no gene assigned.
- glyc3p + hdeACP → 1hdec9eg3p + ACP in the cytoplasm. glycerol-3-phosphate acyltransferase (C16:1) (EC 2.3.1.15), no gene assigned.
- 1hdec9eg3p + hdeACP → ACP + pa161 in the cytoplasm. 1-hexadec-7-enoyl-sn-glycerol 3-phosphate O-acyltransferase (n-C16:1)Glycerophospholipid Metabolism (EC 2.3.1.51), no gene assigned.
- ctp + h + pa161 → cdpdhdec9eg + ppi in the cytoplasm. CDP-diacylglycerol synthetase (n-C16:1) (EC 2.7.7.41), no gene assigned.
- cdpdhdec9eg + h2o → cmp + 2 h + pa161 in the cytoplasm. CDP-Diacylglycerol pyrophostatase (n-C16:1) (EC 3.6.1.26), no gene assigned.
- h2o + pa161 → 12dgr161 + pi in the cytoplasm. Phosphatidate phosphatase (n-C16:1), no gene assigned.
- cdpdhdec9eg + glyc3p → cmp + h + pgp161 in the cytoplasm. Phosphatidylglycerol synthase (n-C16:1) (EC 2.7.8.5), no gene assigned.
- h2o + pgp161 → pg161 + pi in the cytoplasm. phosphatidylglycerol phosphate phosphatase (n-C16:1) (EC 3.1.3.27), no gene assigned.
- 2 amet + pg161 → 2 ahcys + cpg160 + 2 h in the cytoplasm. cyclopropane fatty acid synthase (Phosphatidylglycerol, n-C16:0) (EC 2.1.1.79), no gene assigned.
- 2agpe161 + pg161 → apg161 + g3pe in the cytoplasm. Lysophospholipase L2 (acyltransferase, 2-acyl-glycerophosphoethanolamine, n-C16:1), no gene assigned.
- 2agpg161 + pg161 → apg161 + g3pg in the cytoplasm. Lysophospholipase L2 (acyltransferase, 2-acyl-glycerophosphoglycerol, n-C16:1), no gene assigned.
- cdpdhdec9eg + ser-L → cmp + h + ps161 in the cytoplasm. Phosphatidylserine syntase (n-C16:1) (EC 2.7.8.8), no gene assigned.
- h + ps161 → co2 + pe161 in the cytoplasm. Phosphatidylserine decarboxylase (n-C16:1) (EC 4.1.1.65), no gene assigned.
- 2 amet + pe161 → 2 ahcys + cpe160 + 2 h in the cytoplasm. cyclopropane fatty acid synthase (Phosphatidylethanolamine, n-C16:0) (EC 2.1.1.79), no gene assigned.
- glyc3p + ocdcaACP → 1odecg3p + ACP in the cytoplasm. glycerol-3-phosphate acyltransferase (C18:0) (EC 2.3.1.15), no gene assigned.
- 1odecg3p + ocdcaACP → ACP + pa180 in the cytoplasm. 1-octadecanoyl-sn-glycerol 3-phosphate O-acyltransferase (n-C18:0) (EC 2.3.1.51), no gene assigned.
- ctp + h + pa180 → cdpdodecg + ppi in the cytoplasm. CDP-diacylglycerol synthetase (n-C18:0) (EC 2.7.7.41), no gene assigned.
- cdpdodecg + h2o → cmp + 2 h + pa180 in the cytoplasm. CDP-Diacylglycerol pyrophostatase (n-C18:0) (EC 3.6.1.26), no gene assigned.
- h2o + pa180 → 12dgr180 + pi in the cytoplasm. Phosphatidate phosphatase (n-C18:0), no gene assigned.
- cdpdodecg + glyc3p → cmp + h + pgp180 in the cytoplasm. Phosphatidylglycerol synthase (n-C18:0) (EC 2.7.8.5), no gene assigned.
- h2o + pgp180 → pg180 + pi in the cytoplasm. phosphatidylglycerol phosphate phosphatase (n-C18:0) (EC 3.1.3.27), no gene assigned.
- 2agpe180 + pg180 → apg180 + g3pe in the cytoplasm. Lysophospholipase L2 (acyltransferase, 2-acyl-glycerophosphoethanolamine, n-C18:0), no gene assigned.
- 2agpg180 + pg180 → apg180 + g3pg in the cytoplasm. Lysophospholipase L2 (acyltransferase, 2-acyl-glycerophosphoglycerol, n-C18:0), no gene assigned.
- cdpdodecg + ser-L → cmp + h + ps180 in the cytoplasm. Phosphatidylserine syntase (n-C18:0) (EC 2.7.8.8), no gene assigned.
- glyc3p + octeACP → 1odec11eg3p + ACP in the cytoplasm. glycerol-3-phosphate acyltransferase (C18:1) (EC 2.3.1.15), no gene assigned.
- 1odec11eg3p + octeACP → ACP + pa181 in the cytoplasm. 1-octadec-7-enoyl-sn-glycerol 3-phosphate O-acyltransferase (n-C18:1)Glycerophospholipid Metabolism (EC 2.3.1.51), no gene assigned.
- ctp + h + pa181 → cdpdodec11eg + ppi in the cytoplasm. CDP-diacylglycerol synthetase (n-C18:1) (EC 2.7.7.41), no gene assigned.
- cdpdodec11eg + h2o → cmp + 2 h + pa181 in the cytoplasm. CDP-Diacylglycerol pyrophostatase (n-C18:1) (EC 3.6.1.26), no gene assigned.
- h2o + pa181 → 12dgr181 + pi in the cytoplasm. Phosphatidate phosphatase (n-C18:1), no gene assigned.
- cdpdodec11eg + glyc3p → cmp + h + pgp181 in the cytoplasm. Phosphatidylglycerol synthase (n-C18:1) (EC 2.7.8.5), no gene assigned.
- h2o + pgp181 → pg181 + pi in the cytoplasm. phosphatidylglycerol phosphate phosphatase (n-C18:1) (EC 3.1.3.27), no gene assigned.
- 2 amet + pg181 → 2 ahcys + cpg180 + 2 h in the cytoplasm. cyclopropane fatty acid synthase (Phosphatidylglycerol, n-C18:0) (EC 2.1.1.79), no gene assigned.
- 2agpe181 + pg181 → apg181 + g3pe in the cytoplasm. Lysophospholipase L2 (acyltransferase, 2-acyl-glycerophosphoethanolamine, n-C18:1), no gene assigned.
- 2agpg181 + pg181 → apg181 + g3pg in the cytoplasm. Lysophospholipase L2 (acyltransferase, 2-acyl-glycerophosphoglycerol, n-C18:1), no gene assigned.
- cdpdodec11eg + ser-L → cmp + h + ps181 in the cytoplasm. Phosphatidylserine syntase (n-C18:1) (EC 2.7.8.8), no gene assigned.
- cdpdtdecg + ser-L → cmp + h + ps140 in the cytoplasm. Phosphatidylserine syntase (n-C14:0), no gene assigned.
- 2agpg120 + pg120 → apg120 + g3pg in the cytoplasm. Lysophospholipase L2 (acyltransferase, 2-acyl-glycerophosphoglycerol, n-C12:0), no gene assigned.
- cdpdddecg + ser-L → cmp + h + ps120 in the cytoplasm. Phosphatidylserine syntase (n-C12:0) (EC 2.7.8.8), no gene assigned.
- g3pc + h2o → chol + glyc3p + h in the periplasm. Glycerophosphodiester phosphodiesterase (Glycerophosphocholine) (EC 3.1.4.2, 3.1.4.46), no gene assigned.
- g3ps + h2o → glyc3p + h + ser-L in the cytoplasm. Glycerophosphodiester phosphodiesterase (Glycerophosphoserine) (EC 3.1.4.46), no gene assigned.
- g3ps + h2o → glyc3p + h + ser-L in the periplasm. Glycerophosphodiester phosphodiesterase (Glycerophosphoserine) (EC 3.1.4.46), no gene assigned.
- g3pi + h2o → glyc3p + h + inost in the cytoplasm. Glycerophosphodiester phosphodiesterase (Glycerophosphoinositol) (EC 3.1.4.44), no gene assigned.
- g3pi + h2o → glyc3p + h + inost in the periplasm. Glycerophosphodiester phosphodiesterase (Glycerophosphoinositol) (EC 3.1.4.44), no gene assigned.
- 2ddecg3p + h2o → ddca + glyc3p + 2 h in the cytoplasm. Lysophospholipase L2 (2-acylglycerophosphotidate, n-C12:0) (EC 3.1.1.5), no gene assigned.
- 2agpe120 + atp + ddca → amp + pe120 + ppi in the cytoplasm. 2-acyl-glycerophospho-ethanolamine acyltransferase (n-C12:0), no gene assigned.
- 2agpg120 + atp + ddca → amp + pg120 + ppi in the cytoplasm. 2-acyl-glycerophospho-glycerol acyltransferase (n-C12:0), no gene assigned.
- 2tdecg3p + h2o → glyc3p + 2 h + ttdca in the cytoplasm. Lysophospholipase L2 (2-acylglycerophosphotidate, n-C14:0) (EC 3.1.1.5), no gene assigned.
- 2agpe140 + atp + ttdca → amp + pe140 + ppi in the cytoplasm. 2-acyl-glycerophospho-ethanolamine acyltransferase (n-C14:0), no gene assigned.
- 2agpg140 + atp + ttdca → amp + pg140 + ppi in the cytoplasm. 2-acyl-glycerophospho-glycerol acyltransferase (n-C14:0), no gene assigned.
- 2tdec7eg3p + h2o → glyc3p + 2 h + ttdcea in the cytoplasm. Lysophospholipase L2 (2-acylglycerophosphotidate, n-C14:1) (EC 3.1.1.5), no gene assigned.
- 2agpe141 + atp + ttdcea → amp + pe141 + ppi in the cytoplasm. 2-acyl-glycerophospho-ethanolamine acyltransferase (n-C14:1), no gene assigned.
- 2agpg141 + atp + ttdcea → amp + pg141 + ppi in the cytoplasm. 2-acyl-glycerophospho-glycerol acyltransferase (n-C14:1), no gene assigned.
- 2hdecg3p + h2o → glyc3p + 2 h + hdca in the cytoplasm. Lysophospholipase L2 (2-acylglycerophosphotidate, n-C16:0) (EC 3.1.1.5), no gene assigned.
- 2agpe160 + atp + hdca → amp + pe160 + ppi in the cytoplasm. 2-acyl-glycerophospho-ethanolamine acyltransferase (n-C16:0) (EC 2.3.1.40), no gene assigned.
- 2agpg160 + atp + hdca → amp + pg160 + ppi in the cytoplasm. 2-acyl-glycerophospho-glycerol acyltransferase (n-C16:0), no gene assigned.
- 2hdec9eg3p + h2o → glyc3p + 2 h + hdcea in the cytoplasm. Lysophospholipase L2 (2-acylglycerophosphotidate, n-C16:1), no gene assigned.
- 2agpe161 + atp + hdcea → amp + pe161 + ppi in the cytoplasm. 2-acyl-glycerophospho-ethanolamine acyltransferase (n-C16:1), no gene assigned.
- 2agpg161 + atp + hdcea → amp + pg161 + ppi in the cytoplasm. 2-acyl-glycerophospho-glycerol acyltransferase (n-C16:1), no gene assigned.
- 2odecg3p + h2o → glyc3p + 2 h + ocdca in the cytoplasm. Lysophospholipase L2 (2-acylglycerophosphotidate, n-C18:0) (EC 3.1.1.5), no gene assigned.
- 2agpe180 + atp + ocdca → amp + pe180 + ppi in the cytoplasm. 2-acyl-glycerophospho-ethanolamine acyltransferase (n-C18:0) (EC 2.3.1.40), no gene assigned.
- 2agpg180 + atp + ocdca → amp + pg180 + ppi in the cytoplasm. 2-acyl-glycerophospho-glycerol acyltransferase (n-C18:0), no gene assigned.
- 2odec11eg3p + h2o → glyc3p + 2 h + ocdcea in the cytoplasm. Lysophospholipase L2 (2-acylglycerophosphotidate, n-C18:1), no gene assigned.
- 2agpe181 + atp + ocdcea → amp + pe181 + ppi in the cytoplasm. 2-acyl-glycerophospho-ethanolamine acyltransferase (n-C18:1), no gene assigned.
- 2 amet + pe181 → 2 ahcys + cpe180 + 2 h in the cytoplasm. cyclopropane fatty acid synthase (Phosphatidylethanolamine, n-C18:0) (EC 2.1.1.79), no gene assigned.
- 2agpg181 + atp + ocdcea → amp + pg181 + ppi in the cytoplasm. 2-acyl-glycerophospho-glycerol acyltransferase (n-C18:1), no gene assigned.
- 2agpe120 + h2o → ddca + g3pe + h in the cytoplasm. Lysophospholipase L2 (2-acylglycerophosphoethanolamine, n-C12:0), no gene assigned.
- 2agpe140 + h2o → g3pe + h + ttdca in the cytoplasm. Lysophospholipase L2 (2-acylglycerophosphoethanolamine, n-C14:0), no gene assigned.
- 2agpe141 + h2o → g3pe + h + ttdcea in the cytoplasm. Lysophospholipase L2 (2-acylglycerophosphoethanolamine, n-C14:1), no gene assigned.
- 2agpe160 + h2o → g3pe + h + hdca in the cytoplasm. Lysophospholipase L2 (2-acylglycerophosphoethanolamine, n-C16:0) (EC 3.1.1.5), no gene assigned.
- 2agpe161 + h2o → g3pe + h + hdcea in the cytoplasm. Lysophospholipase L2 (2-acylglycerophosphoethanolamine, n-C16:1), no gene assigned.
- 2agpe180 + h2o → g3pe + h + ocdca in the cytoplasm. Lysophospholipase L2 (2-acylglycerophosphoethanolamine, n-C18:0) (EC 3.1.1.5), no gene assigned.
- 2agpe181 + h2o → g3pe + h + ocdcea in the cytoplasm. Lysophospholipase L2 (2-acylglycerophosphoethanolamine, n-C18:1), no gene assigned.
- 2agpg120 + h2o → ddca + g3pg + h in the cytoplasm. Lysophospholipase L2 (2-acylglycerophosphoglycerol, n-C12:0), no gene assigned.
- 2agpg140 + h2o → g3pg + h + ttdca in the cytoplasm. Lysophospholipase L2 (2-acylglycerophosphoglycerol, n-C14:0), no gene assigned.
- 2agpg141 + h2o → g3pg + h + ttdcea in the cytoplasm. Lysophospholipase L2 (2-acylglycerophosphoglycerol, n-C14:1), no gene assigned.
- 2agpg160 + h2o → g3pg + h + hdca in the cytoplasm. Lysophospholipase L2 (2-acylglycerophosphoglycerol, n-C16:0), no gene assigned.
- 2agpg161 + h2o → g3pg + h + hdcea in the cytoplasm. Lysophospholipase L2 (2-acylglycerophosphoglycerol, n-C16:1), no gene assigned.
- 2agpg180 + h2o → g3pg + h + ocdca in the cytoplasm. Lysophospholipase L2 (2-acylglycerophosphoglycerol, n-C18:0), no gene assigned.
- 2agpg181 + h2o → g3pg + h + ocdcea in the cytoplasm. Lysophospholipase L2 (2-acylglycerophosphoglycerol, n-C18:1), no gene assigned.
- h2o + pgp120 → pg120 + pi in the periplasm. phosphatidylglycerol phosphate phosphatase (periplasm, n-C14:0) (EC 3.1.3.27), no gene assigned.
- 2 pg120 ⇌ clpn120 + glyc in the periplasm. cardiolipin synthase (periplasmic, n-C12:0), no gene assigned.
- clpn120 + h2o → h + pa120 + pg120 in the periplasm. cardiolipin hydrolase (periplasm, n-C12:0), no gene assigned.
- h2o + pa120 → 12dgr120 + pi in the periplasm. Phosphatidate phosphatase (periplasmic, n-C12:0), no gene assigned.
- h2o + pa120 → 2ddecg3p + ddca in the periplasm. Phospholipase A1 (phosphatidate, n-C12:0) (periplasm) (EC 3.1.1.32), no gene assigned.
- h2o + pa120 → 1ddecg3p + ddca + h in the periplasm. Phospholipase A2 (phosphatidate, n-C12:0) (periplasm) (EC 3.1.1.4), no gene assigned.
- 1ddecg3p + h2o → ddca + glyc3p + h in the periplasm. Lysophospholipase L1 (2-acylglycerophosphotidate, n-C12:0) (periplasmGlycerophospholipid Metabolism (EC 3.1.1.5), no gene assigned.
- h2o + pg120 → 2agpg120 + ddca + h in the periplasm. Phospholipase A1 (phosphatidylglycerol, n-C12:0) (periplasm), no gene assigned.
- h2o + pg120 → 1agpg120 + ddca + h in the periplasm. Phospholipase A2 (phosphatidylglycerol, n-C12:0) (periplasm), no gene assigned.
- 1agpg120 + h2o → ddca + g3pg + h in the periplasm. Lysophospholipase L1 (2-acylglycerophosphoglycerol, n-C12:0) (periplasm), no gene assigned.
- g3pg + h2o → glyc3p + glyc + h in the periplasm. Glycerophosphodiester phosphodiesterase (Glycerophosphoglycerol) (EC 3.1.4.46), no gene assigned.
- 2 pg140 ⇌ clpn140 + glyc in the periplasm. cardiolipin synthase (periplasmic, n-C14:0), no gene assigned.
- clpn140 + h2o → h + pa140 + pg140 in the periplasm. cardiolipin hydrolase (periplasm, n-C14:0), no gene assigned.
- h2o + pa140 → 12dgr140 + pi in the periplasm. Phosphatidate phosphatase (periplasmic, n-C14:0), no gene assigned.
- h2o + pa140 → 2tdecg3p + ttdca in the periplasm. Phospholipase A1 (phosphatidate, n-C14:0) (periplasm) (EC 3.1.1.32), no gene assigned.
- h2o + pa140 → 1tdecg3p + h + ttdca in the periplasm. Phospholipase A2 (phosphatidate, n-C14:0) (periplasm) (EC 3.1.1.4), no gene assigned.
- 1tdecg3p + h2o → glyc3p + h + ttdca in the periplasm. Lysophospholipase L1 (2-acylglycerophosphotidate, n-C14:0) (periplasmGlycerophospholipid Metabolism (EC 3.1.1.5), no gene assigned.
- h2o + pg140 → 2agpg140 + h + ttdca in the periplasm. Phospholipase A1 (phosphatidylglycerol, n-C14:0) (periplasm), no gene assigned.
- h2o + pg140 → 1agpg140 + h + ttdca in the periplasm. Phospholipase A2 (phosphatidylglycerol, n-C14:0) (periplasm), no gene assigned.
- 1agpg140 + h2o → g3pg + h + ttdca in the periplasm. Lysophospholipase L1 (2-acylglycerophosphoglycerol, n-C14:0) (periplasm), no gene assigned.
- 2 pg141 ⇌ clpn141 + glyc in the periplasm. cardiolipin synthase (periplasmic, n-C14:1), no gene assigned.
- clpn141 + h2o → h + pa141 + pg141 in the periplasm. cardiolipin hydrolase (periplasm, n-C14:1), no gene assigned.
- h2o + pa141 → 12dgr141 + pi in the periplasm. Phosphatidate phosphatase (periplasmic, n-C14:1), no gene assigned.
- h2o + pa141 → 2tdec7eg3p + ttdcea in the periplasm. Phospholipase A1 (phosphatidate, n-C14:1) (periplasm) (EC 3.1.1.32), no gene assigned.
- h2o + pa141 → 1tdec7eg3p + h + ttdcea in the periplasm. Phospholipase A2 (phosphatidate, n-C14:1) (periplasm) (EC 3.1.1.4), no gene assigned.
- 1tdec7eg3p + h2o → glyc3p + h + ttdcea in the periplasm. Lysophospholipase L1 (2-acylglycerophosphotidate, n-C14:1) (periplasmGlycerophospholipid Metabolism (EC 3.1.1.5), no gene assigned.
- h2o + pg141 → 2agpg141 + h + ttdcea in the periplasm. Phospholipase A1 (phosphatidylglycerol, n-C14:1) (periplasm), no gene assigned.
- h2o + pg141 → 1agpg141 + h + ttdcea in the periplasm. Phospholipase A2 (phosphatidylglycerol, n-C14:1) (periplasm), no gene assigned.
- 1agpg141 + h2o → g3pg + h + ttdcea in the periplasm. Lysophospholipase L1 (2-acylglycerophosphoglycerol, n-C14:1) (periplasm), no gene assigned.
- 2 pg160 ⇌ clpn160 + glyc in the periplasm. cardiolipin synthase (periplasmic, n-C16:0), no gene assigned.
- clpn160 + h2o → h + pa160 + pg160 in the periplasm. cardiolipin hydrolase (periplasm, n-C16:0), no gene assigned.
- h2o + pa160 → 12dgr160 + pi in the periplasm. Phosphatidate phosphatase (periplasmic, n-C16:0) (EC 3.1.3.4), no gene assigned.
- h2o + pa160 → 2hdecg3p + hdca in the periplasm. Phospholipase A1 (phosphatidate, n-C16:0) (periplasm) (EC 3.1.1.32), no gene assigned.
- h2o + pa160 → 1hdecg3p + h + hdca in the periplasm. Phospholipase A2 (phosphatidate, n-C16:0) (periplasm) (EC 3.1.1.4), no gene assigned.
- 1hdecg3p + h2o → glyc3p + h + hdca in the periplasm. Lysophospholipase L1 (2-acylglycerophosphotidate, n-C16:0) (periplasmGlycerophospholipid Metabolism (EC 3.1.1.5), no gene assigned.
- alpp + pg160 → 2agpg160 + lpp in the periplasm. apolipoprotein N-acyltransferase (phosphatidylglycerol, periplasm), no gene assigned.
- h2o + pg160 → 2agpg160 + h + hdca in the periplasm. Phospholipase A1 (phosphatidylglycerol, n-C16:0) (periplasm), no gene assigned.
- h2o + pg160 → 1agpg160 + h + hdca in the periplasm. Phospholipase A2 (phosphatidylglycerol, n-C16:0) (periplasm), no gene assigned.
- 1agpg160 + h2o → g3pg + h + hdca in the periplasm. Lysophospholipase L1 (2-acylglycerophosphoglycerol, n-C16:0) (periplasm), no gene assigned.
- 2 pg161 ⇌ clpn161 + glyc in the periplasm. cardiolipin synthase (periplasmic, n-C16:1), no gene assigned.
- clpn161 + h2o → h + pa161 + pg161 in the periplasm. cardiolipin hydrolase (periplasm, n-C16:1), no gene assigned.
- h2o + pa161 → 12dgr161 + pi in the periplasm. Phosphatidate phosphatase (periplasmic, n-C16:1), no gene assigned.
- h2o + pa161 → 2hdec9eg3p + hdcea in the periplasm. Phospholipase A1 (phosphatidate, n-C16:1) (periplasm), no gene assigned.
- h2o + pa161 → 1hdec9eg3p + h + hdcea in the periplasm. Phospholipase A2 (phosphatidate, n-C16:1) (periplasm), no gene assigned.
- 1hdec9eg3p + h2o → glyc3p + h + hdcea in the periplasm. Lysophospholipase L1 (2-acylglycerophosphotidate, n-C16:1) (periplasmGlycerophospholipid Metabolism, no gene assigned.
- h2o + pg161 → 2agpg161 + h + hdcea in the periplasm. Phospholipase A1 (phosphatidylglycerol, n-C16:1) (periplasm), no gene assigned.
- h2o + pg161 → 1agpg161 + h + hdcea in the periplasm. Phospholipase A2 (phosphatidylglycerol, n-C16:1) (periplasm), no gene assigned.
- 1agpg161 + h2o → g3pg + h + hdcea in the periplasm. Lysophospholipase L1 (2-acylglycerophosphoglycerol, n-C16:1) (periplasm), no gene assigned.
- 2 pg180 ⇌ clpn180 + glyc in the periplasm. cardiolipin synthase (periplasmic, n-C18:0), no gene assigned.
- clpn180 + h2o → h + pa180 + pg180 in the periplasm. cardiolipin hydrolase (periplasm, n-C18:0), no gene assigned.
- h2o + pa180 → 12dgr180 + pi in the periplasm. Phosphatidate phosphatase (periplasmic, n-C18:0), no gene assigned.
- h2o + pa180 → 2odecg3p + ocdca in the periplasm. Phospholipase A1 (phosphatidate, n-C18:0) (periplasm) (EC 3.1.1.32), no gene assigned.
- h2o + pa180 → 1odecg3p + h + ocdca in the periplasm. Phospholipase A2 (phosphatidate, n-C18:0) (periplasm) (EC 3.1.1.4), no gene assigned.
- 1odecg3p + h2o → glyc3p + h + ocdca in the periplasm. Lysophospholipase L1 (2-acylglycerophosphotidate, n-C18:0) (periplasmGlycerophospholipid Metabolism (EC 3.1.1.5), no gene assigned.
- h2o + pg180 → 2agpg180 + h + ocdca in the periplasm. Phospholipase A1 (phosphatidylglycerol, n-C18:0) (periplasm), no gene assigned.
- h2o + pg180 → 1agpg180 + h + ocdca in the periplasm. Phospholipase A2 (phosphatidylglycerol, n-C18:0) (periplasm), no gene assigned.
- 1agpg180 + h2o → g3pg + h + ocdca in the periplasm. Lysophospholipase L1 (2-acylglycerophosphoglycerol, n-C18:0) (periplasm), no gene assigned.
- 2 pg181 ⇌ clpn181 + glyc in the periplasm. cardiolipin synthase (periplasmic, n-C18:1), no gene assigned.
- clpn181 + h2o → h + pa181 + pg181 in the periplasm. cardiolipin hydrolase (periplasm, n-C18:1), no gene assigned.
- h2o + pa181 → 12dgr181 + pi in the periplasm. Phosphatidate phosphatase (periplasmic, n-C18:1), no gene assigned.
- h2o + pa181 → 2odec11eg3p + ocdcea in the periplasm. Phospholipase A1 (phosphatidate, n-C18:1) (periplasm), no gene assigned.
- h2o + pa181 → 1odec11eg3p + h + ocdcea in the periplasm. Phospholipase A2 (phosphatidate, n-C18:1) (periplasm), no gene assigned.
- 1odec11eg3p + h2o → glyc3p + h + ocdcea in the periplasm. Lysophospholipase L1 (2-acylglycerophosphotidate, n-C18:1) (periplasmGlycerophospholipid Metabolism, no gene assigned.
- h2o + pg181 → 2agpg181 + h + ocdcea in the periplasm. Phospholipase A1 (phosphatidylglycerol, n-C18:1) (periplasm), no gene assigned.
- h2o + pg181 → 1agpg181 + h + ocdcea in the periplasm. Phospholipase A2 (phosphatidylglycerol, n-C18:1) (periplasm), no gene assigned.
- 1agpg181 + h2o → g3pg + h + ocdcea in the periplasm. Lysophospholipase L1 (2-acylglycerophosphoglycerol, n-C18:1) (periplasm), no gene assigned.
- h2o + pgp140 → pg140 + pi in the periplasm. phosphatidylglycerol phosphate phosphatase (periplasm, n-C14:0), no gene assigned.
- h2o + pgp141 → pg141 + pi in the periplasm. phosphatidylglycerol phosphate phosphatase (periplasm, n-C14:1), no gene assigned.
- h2o + pgp160 → pg160 + pi in the periplasm. phosphatidylglycerol phosphate phosphatase (periplasm, n-C16:0) (EC 3.1.3.27), no gene assigned.
- h2o + pgp161 → pg161 + pi in the periplasm. phosphatidylglycerol phosphate phosphatase (periplasm, n-C16:1) (EC 3.1.3.27), no gene assigned.
- h2o + pgp180 → pg180 + pi in the periplasm. phosphatidylglycerol phosphate phosphatase (periplasm, n-C18:0) (EC 3.1.3.27), no gene assigned.
- h2o + pgp181 → pg181 + pi in the periplasm. phosphatidylglycerol phosphate phosphatase (periplasm, n-C18:1) (EC 3.1.3.27), no gene assigned.
- h2o + pe120 → 2agpe120 + ddca + h in the periplasm. Phospholipase A1 (phosphatidylethanolamine, n-C12:0) (periplasm), no gene assigned.
- h2o + pe140 → 2agpe140 + h + ttdca in the periplasm. Phospholipase A1 (phosphatidylethanolamine, n-C14:0) (periplasm), no gene assigned.
- h2o + pe141 → 2agpe141 + h + ttdcea in the periplasm. Phospholipase A1 (phosphatidylethanolamine, n-C14:1) (periplasm), no gene assigned.
- h2o + pe160 → 2agpe160 + h + hdca in the periplasm. Phospholipase A1 (phosphatidylethanolamine, n-C16:0) (periplasm) (EC 3.1.1.32), no gene assigned.
- h2o + pe161 → 2agpe161 + h + hdcea in the periplasm. Phospholipase A1 (phosphatidylethanolamine, n-C16:1) (periplasm), no gene assigned.
- h2o + pe180 → 2agpe180 + h + ocdca in the periplasm. Phospholipase A1 (phosphatidylethanolamine, n-C18:0) (periplasm) (EC 3.1.1.32), no gene assigned.
- h2o + pe181 → 2agpe181 + h + ocdcea in the periplasm. Phospholipase A1 (phosphatidylethanolamine, n-C18:1) (periplasm), no gene assigned.
- h2o + pe120 → 1agpe120 + ddca + h in the periplasm. Phospholipase A2 (phosphatidylethanolamine, n-C12:0) (periplasm), no gene assigned.
- 1agpe120 + h2o → ddca + g3pe + h in the periplasm. Lysophospholipase L1 (2-acylglycerophosphoethanolamine, n-C12:0) (periplasm), no gene assigned.
- g3pe + h2o → etha + glyc3p + h in the periplasm. Glycerophosphodiester phosphodiesterase (Glycerophosphoethanolamine) (EC 3.1.4.2, 3.1.4.46), no gene assigned.
- h2o + pe140 → 1agpe140 + h + ttdca in the periplasm. Phospholipase A2 (phosphatidylethanolamine, n-C14:0) (periplasm), no gene assigned.
- 1agpe140 + h2o → g3pe + h + ttdca in the periplasm. Lysophospholipase L1 (2-acylglycerophosphoethanolamine, n-C14:0) (periplasm), no gene assigned.
- h2o + pe141 → 1agpe141 + h + ttdcea in the periplasm. Phospholipase A2 (phosphatidylethanolamine, n-C14:1) (periplasm), no gene assigned.
- 1agpe141 + h2o → g3pe + h + ttdcea in the periplasm. Lysophospholipase L1 (2-acylglycerophosphoethanolamine, n-C14:1) (periplasm), no gene assigned.
- h2o + pe160 → 1agpe160 + h + hdca in the periplasm. Phospholipase A2 (phosphatidylethanolamine, n-C16:0) (periplasm), no gene assigned.
- 1agpe160 + h2o → g3pe + h + hdca in the periplasm. Lysophospholipase L1 (2-acylglycerophosphoethanolamine, n-C16:0) (periplasm), no gene assigned.
- h2o + pe161 → 1agpe161 + h + hdcea in the periplasm. Phospholipase A2 (phosphatidylethanolamine, n-C16:1) (periplasm), no gene assigned.
- 1agpe161 + h2o → g3pe + h + hdcea in the periplasm. Lysophospholipase L1 (2-acylglycerophosphoethanolamine, n-C16:1) (periplasm), no gene assigned.
- h2o + pe180 → 1agpe180 + h + ocdca in the periplasm. Phospholipase A2 (phosphatidylethanolamine, n-C18:0) (periplasm), no gene assigned.
- 1agpe180 + h2o → g3pe + h + ocdca in the periplasm. Lysophospholipase L1 (2-acylglycerophosphoethanolamine, n-C18:0) (periplasm), no gene assigned.
- h2o + pe181 → 1agpe181 + h + ocdcea in the periplasm. Phospholipase A2 (phosphatidylethanolamine, n-C18:1) (periplasm), no gene assigned.
- 1agpe181 + h2o → g3pe + h + ocdcea in the periplasm. Lysophospholipase L1 (2-acylglycerophosphoethanolamine, n-C18:1) (periplasm), no gene assigned.

Subsystem: Glycerophospholipid metabolism